Curated chemical-gene interactions, Comparative Toxicogenomics Database
Organism: organism not stated

Interactions in context:
- CYP2E1 protein results in increased metabolism of and results in increased activity of the compound (PMID 16142352)
- CYP2E1 protein results in increased metabolism of the compound (PMID 15962327)
- [CYP2E1 protein results in increased metabolism of the compound] which results in increased abundance of trichloromethyl free radical (PMID 19336974)

Effects on cell and tissue processes:
- the compound results in increased response to oxidative stress (PMID 9288572)
- Melatonin inhibits the reaction [the compound results in increased response to oxidative stress] (PMID 9288572)

Compound: Carbon Tetrachloride (MeSH D002251)
